Left side:
- 1,2-dioctanoyl-sn-glycero-3-phospho-(1D-myo-inositol-3,4,5-trisphosphate) [1,2-dioctanoyl-sn-glycero-3-phospho-(1D-myo-inositol-3,4,5-trisphosphate)(7−)]: CHEBI:83416; formula C25H43O22P4, charge -7; SMILES CCCCCCCC(=O)OC[C@H](COP(=O)([O-])O[C@H]1[C@H](O)[C@@H](OP(=O)([O-])[O-])[C@H](OP(=O)([O-])[O-])[C@@H](OP(=O)([O-])[O-])[C@H]1O)OC(=O)CCCCCCC
- H2O [water]: CHEBI:15377; formula H2O, charge 0; SMILES O
Right side:
- 1,2-dioctanoyl-sn-glycero-3-phospho-(1D-myo-inositol-3,4-bisphosphate) [1,2-dioctanoyl-sn-glycero-3-phospho-(1D-myo-inositol-3,4-bisphosphate)(5−)]: CHEBI:83417; formula C25H44O19P3, charge -5; SMILES CCCCCCCC(=O)OC[C@H](COP(=O)([O-])O[C@H]1[C@H](O)[C@@H](O)[C@H](OP(=O)([O-])[O-])[C@@H](OP(=O)([O-])[O-])[C@H]1O)OC(=O)CCCCCCC
- phosphate [hydrogenphosphate]: CHEBI:43474; formula HO4P, charge -2; SMILES O=P([O-])([O-])O
Reaction SMILES (left to right): CCCCCCCC(=O)OC[C@H](COP(=O)([O-])O[C@H]1[C@H](O)[C@@H](OP(=O)([O-])[O-])[C@H](OP(=O)([O-])[O-])[C@@H](OP(=O)([O-])[O-])[C@H]1O)OC(=O)CCCCCCC.[H]O[H]>>CCCCCCCC(=O)OC[C@H](COP(=O)([O-])O[C@H]1[C@H](O)[C@@H](O)[C@H](OP(=O)([O-])[O-])[C@@H](OP(=O)([O-])[O-])[C@H]1O)OC(=O)CCCCCCC.O=P([O-])([O-])O
Status: approved, chemically balanced.

Enzymes curated in Swiss-Prot (11 proteins, 6 organisms):
- Homo sapiens (Human): INPPL1, Phosphatidylinositol 3,4,5-trisphosphate 5-phosphatase 2 (O15357; physiological direction left-to-right; experimental; PMID:16824732); SYNJ1, Polyphosphatidylinositol phosphatase SYNJ1 (O43426; physiological direction left-to-right; experimental; PMID:27435091, PMID:33349335, PMID:40969890); INPP5K, Inositol polyphosphate 5-phosphatase K (Q9BT40; physiological direction right-to-left; experimental; PMID:10753883, PMID:16824732)
- Bos taurus (Bovine): SYNJ1, Polyphosphatidylinositol phosphatase SYNJ1 (O18964; physiological direction left-to-right; by similarity)
- Canis lupus familiaris (Dog) (Canis familiaris): INPPL1, Phosphatidylinositol 3,4,5-trisphosphate 5-phosphatase 2 (A0A8I3NFE2; physiological direction left-to-right; by similarity)
- Mus musculus (Mouse): Inppl1, Phosphatidylinositol 3,4,5-trisphosphate 5-phosphatase 2 (Q6P549; physiological direction left-to-right; by similarity); Inpp5k, Inositol polyphosphate 5-phosphatase K (Q8C5L6; by similarity); Synj1, Polyphosphatidylinositol phosphatase SYNJ1 (Q8CHC4; physiological direction left-to-right; by similarity)
- Rattus norvegicus (Rat): Synj1, Polyphosphatidylinositol phosphatase SYNJ1 (Q62910; physiological direction left-to-right; by similarity); Inppl1, Phosphatidylinositol 3,4,5-trisphosphate 5-phosphatase 2 (Q9WVR3; physiological direction left-to-right; by similarity)
- Sus scrofa (Pig): INPPL1, Phosphatidylinositol 3,4,5-trisphosphate 5-phosphatase 2 (D7PF45; physiological direction left-to-right; by similarity)

Literature: PMID:27435091, PMID:16824732, PMID:33349335

These participants make up RHEA:43548: 1,2-dioctanoyl-sn-glycero-3-phospho-(1D-myo-inositol-3,4,5-trisphosphate) + H2O = 1,2-dioctanoyl-sn-glycero-3-phospho-(1D-myo-inositol-3,4-bisphosphate) + phosphate
Gene Ontology function: GO:0034485 phosphatidylinositol-3,4,5-trisphosphate 5-phosphatase activity
Specific form of: a 1,2-diacyl-sn-glycero-3-phospho-(1D-myo-inositol-3,4,5-trisphosphate) + H2O = a 1,2-diacyl-sn-glycero-3-phospho-(1D-myo-inositol-3,4-bisphosphate) + phosphate (RHEA:25528)
